Drug: Milnacipran (INN)
KEGG drug D08222

Properties:
- Formula: C15H22N2O
- Exact mass: 246.1732
- Mol weight: 246.35

Efficacy:
- Antidepressant, Serotonin-noradrenaline reuptake inhibitor (SNRI)

Targets:
- SLC6A4 (HTT)
- SLC6A2 (NAT1)

Pathways of the targets:
- Synaptic vesicle cycle (hsa04721)
- Serotonergic synapse (hsa04726)

Interactions:
- Drug interaction

Class:
- Neuropsychiatric agent
- DG01658  Serotonin and norepinephrine reuptake inhibitor (SNRI)

Classification:
- Anatomical Therapeutic Chemical (ATC) classification > N NERVOUS SYSTEM > N06 PSYCHOANALEPTICS > N06A ANTIDEPRESSANTS > N06AX Other antidepressants > N06AX17 Milnacipran
- Drug groups > Neuropsychiatric agent > DG01658  Serotonin and norepinephrine reuptake inhibitor (SNRI) > DG00960  Milnacipran
- Target-based classification of drugs > Transporters > Solute carrier family > SLC6 > SLC6A2 (NAT1)
- Target-based classification of drugs > Transporters > Solute carrier family > SLC6 > SLC6A4 (HTT)

Comment:
- selective serotonin norepinephrine reuptake inhibitor (SNRI)
- ATC code: N06AX17
- Chemical structure group: DG00960
- Product (DG00960): D01107<JP/US>

Cross-references:
- CAS: 92623-85-3
- PubChem: 96024910
- PDB-CCD: F0F[PDBj]
- LigandBox: D08222
- NIKKAJI: J304.816K
